# integrin
Organism: Homo sapiens
Source: UniProt_keyword, functional category of intercellular communication
Parent category: matrix adhesion

Members (26):
ITGA1, ITGA10, ITGA11, ITGA2, ITGA2B, ITGA3, ITGA4, ITGA5, ITGA6, ITGA7, ITGA8, ITGA9, ITGAD, ITGAE, ITGAL, ITGAM, ITGAV, ITGAX, ITGB1, ITGB2, ITGB3, ITGB4, ITGB5, ITGB6, ITGB7, ITGB8